# Istamycin A2
KEGG compound C17988

[Properties]
Formula: C18H36N6O6
Exact mass: 432.2696
Mol weight: 432.515

[Cross-references]
PubChem: 96024208
ChEBI: 81439
NIKKAJI: J122.672J
